MNXR182216: 4-hydroxybutanal dehydrogenase

Reaction: butane-1,4-diol + NADP(+) = H(+) + 4-hydroxybutyraldehyde + NADPH
Mass and charge balanced.
Compounds:
- butane-1,4-diol (MNXM16407; chebi:41189), C4H10O2, charge 0, SMILES OCCCCO
- NADP(+) (MNXM5; chebi:58349), C21H25N7O17P3, charge -3, SMILES NC(=O)C1=CC=C[N+]([C@@H]2O[C@H](COP(=O)([O-])OP(=O)([O-])OC[C@H]3O[C@@H](N4C=NC5=C4N=CN=C5N)[C@H](OP(=O)([O-])[O-])[C@@H]3O)[C@@H](O)[C@H]2O)=C1
- H(+) (MNXM1; mnx:PROTON), H, charge 1, SMILES [H+]
- 4-hydroxybutyraldehyde (MNXM37518; metacycM:CPD-13555), C4H8O2, charge 0, SMILES O=CCCCO
- NADPH (MNXM738702; chebi:57783), C21H26N7O17P3, charge -4, SMILES NC(=O)C1=CN([C@@H]2O[C@H](COP(=O)([O-])OP(=O)([O-])OC[C@H]3O[C@@H](N4C=NC5=C4N=CN=C5N)[C@H](OP(=O)([O-])[O-])[C@@H]3O)[C@@H](O)[C@H]2O)C=CC1
EC numbers: 1.1.1.-

The same reaction in each source database:
- ModelSEED rxn37166 (4-hydroxybutanal dehydrogenase; RXN-12595.c.metaexp.NADP_NADPH): NADPH + H+ + 4-hydroxybutanal = NADP + 1,4 butylene glycol
